Organism: Rattus norvegicus

Receptors in cell-cell communication lists:
1. Tacr1 (Substance-P receptor): listed by ConnectomeDB2025; inferred from the human pair; PMID 12548712, 1311270, 8702757, 8985159
2. Tacr2 (Substance-K receptor): listed by ConnectomeDB2025; PMID 10189055, 11137709, 12954451, 7961636
3. Tacr3 (Neuromedin-K receptor): listed by ConnectomeDB2025; inferred from the human pair; PMID 11226387

Ligand: Tac1
Protein name: Protachykinin-1